Automatic matches of the figure's words to Homo sapiens gene names (unchecked): IRF3, GPX4, KEAP1

Caption: A working model of MGF505-3R promoting ferroptosis to restrict type I IFN production. ASFV infection and MGF505-3R transfection facilitate iron and ROS accumulation, resulting in NCOA4-mediated ferritinophagy and ferroptosis, while the GPX4 and Keap1-Nrf2 pathway is restricted. GPX4 activation promotes the TBK1-IRF3-IFN-β pathway and exerts antivirus capacity
Paper: African swine fever virus MGF505-3R facilitates ferroptosis to restrict TBK1-IRF3 pathway. Sai Niu, et al. Microbiol Spectr. 2025 Aug;13(8). PMC12323604, F7
Pathway figure: Working model of MGF505-3R promoting ferroptosis to restrict type I IFN production
